MNXR167689: coenzyme F420H2 oxidase

Reaction: 2 oxidized coenzyme F420-(gamma-L-Glu)(n) + 2 H2O = 2 reduced coenzyme F420-(gamma-L-Glu)(n) + O2
Not balanced or not checked.
Compounds:
- oxidized coenzyme F420-(gamma-L-Glu)(n) (MNXM1088840; rheaP:12939)
- H2O (WATER; mnx:WATER), H2O, charge 0, SMILES [H]O[H]
- reduced coenzyme F420-(gamma-L-Glu)(n) (MNXM1088898; rheaP:14378)
- O2 (MNXM735438; chebi:15379), O2, charge 0, SMILES O=O
EC numbers: 1.5.3.22 (coenzyme F420H2 oxidase)

The same reaction in each source database:
- Rhea 39711: 2 reduced coenzyme F420-(gamma-L-Glu)(n) + O2 = 2 oxidized coenzyme F420-(gamma-L-Glu)(n) + 2 H2O + 2 H(+)
